Protoporphyrin-IX biosynthesis in Stenotrophomonas maltophilia (strain R551-3)

Class: Porphyrin-containing compound metabolism

Sub-pathway: 5-aminolevulinate from L-glutamyl-tRNA(Glu)
Step 1 of 2: Glutamyl-tRNA reductase, gene hemA (Smal_0722), UniProt B4SKS9, EC 1.2.1.70
  (S)-4-amino-5-oxopentanoate + tRNA(Glu) + NADP(+) = L-glutamyl-tRNA(Glu) + NADPH + H(+) [RHEA:12344]
  Function: Catalyzes the NADPH-dependent reduction of glutamyl-tRNA(Glu) to glutamate 1-semialdehyde (GSA).
  Evidence for the pathway: by sequence model
Step 2 of 2: Glutamate-1-semialdehyde 2,1-aminomutase, gene hemL (Smal_3288), UniProt B4SI23, EC 5.4.3.8
  (S)-4-amino-5-oxopentanoate = 5-aminolevulinate [RHEA:14265]
  Cofactors: pyridoxal 5'-phosphate
  Location: Cytoplasm
  Evidence for the pathway: by sequence model

Sub-pathway: coproporphyrinogen-III from 5-aminolevulinate
Step 2 of 4: Porphobilinogen deaminase, gene hemC (Smal_3530), UniProt B4SJT8, EC 2.5.1.61
  4 porphobilinogen + H2O = hydroxymethylbilane + 4 NH4(+) [RHEA:13185]
  Cofactors: dipyrromethane
  Evidence for the pathway: by sequence model

Sub-pathway: protoporphyrinogen-IX from coproporphyrinogen-III (O2 route)
Step 1 of 1: Oxygen-dependent coproporphyrinogen-III oxidase, gene hemF (Smal_3938), UniProt B4SNL7, EC 1.3.3.3
  coproporphyrinogen III + O2 + 2 H(+) = protoporphyrinogen IX + 2 CO2 + 2 H2O [RHEA:18257]
  Cofactors: a divalent metal cation
  Location: Cytoplasm
  Function: Involved in the heme biosynthesis. Catalyzes the aerobic oxidative decarboxylation of propionate groups of rings A and B of coproporphyrinogen-III to yield the vinyl groups in protoporphyrinogen-IX.
  Evidence for the pathway: by sequence model
